Candidate Homo sapiens genes, from OCR of the figure and alias matching: IL6, TNF, MIR221, MIR222, IFI27, PSMD9, ZNRD2, DCTN6, TMED7, H3P23, CDKN1C, CORO1A, H3P47, CD36, FAT1, DES

Caption: Multi-module regulatory mechanisms of the chronic inflammatory microenvironment associated with drug-eluting stents (DES). Mechanical injury, polymer coating stimulation, and stent fracture after DES implantation induce infiltration of immune cells such as macrophages and T lymphocytes, forming a persistent chronic inflammatory microenvironment that provides the initial drive for the pathological progression of in-stent restenosis, demonstrating the regulatory effects of four modules: (1). Upper left module: Amplification of inflammatory signals and immune communication (signaling drivers of restenosis): Inflammatory factors such as IL-6 and TNF-α form a “signal cloud”, amplifying inflammatory signals through the upregulation of miR-221/222 and the inhibition of pathways such as those involving p27/p57, strengthening communication between immune cells and local cells, providing continuous inflammatory-immune stimulation for subsequent pathological processes. (2). Upper right module: Inflammation-mediated VSMC phenotypic switching (core pathological link of restenosis): Inflammatory-immune signals drive vascular smooth muscle cells (VSMC) to switch from a contractile phenotype to a synthetic phenotype, accompanied by enhanced proliferation and migration, ultimately leading to neointimal hyperplasia—one of the hallmark pathological changes of in-stent restenosis. (3). Lower right module: Inflammation-induced vascular calcification (pathological synergistic link of restenosis): The chronic inflammatory microenvironment activates the osteogenic transdifferentiation of VSMC (upregulation of Runx2 and BMP-2), while macrophages release matrix metalloproteinases (MMPs) that disrupt the structure of the extracellular matrix (ECM), promoting the formation of calcified plaques and further exacerbating vascular stenosis. (4). Lower left module: Inflammation-related clinical associations and interventions (risk regulation of restenosis): Elevated fat attenuation index (FAI) of perivascular adipose tissue is positively correlated with the risk of inflammation-driven restenosis; traditional DES increases the risk of restenosis due to persistent inflammatory stimulation, while the new generation of healing-promoting nanomatrix-coated stents targets the inflammatory-immune mechanisms through anti-inflammatory and endothelial repair strategies to reduce the incidence of restenosis
Paper: A review of the pathogenic mechanism and clinical management progress of in-stent calcification restenosis. Xiangchen Xia, et al. Front Cardiovasc Med. 2026 May 29;13(NA). PMC13259898, F5
Pathway figure: Multi-module regulatory mechanisms of the chronic inflammatory microenvironment associated with drug-eluting stents (DES)
